Organism: Streptococcus equi subsp. zooepidemicus (strain MGCS10565)

Member: Glycerol-3-phosphate dehydrogenase [NAD(P)+], gene gpsA (Sez_0217), UniProt B4U0Q8, EC 1.1.1.94
  dihydroxyacetone phosphate + NADH + H(+) => sn-glycerol 3-phosphate + NAD(+) [RHEA:11092]
  dihydroxyacetone phosphate + NADPH + H(+) => sn-glycerol 3-phosphate + NADP(+) [RHEA:11096]
  Location: Cytoplasm
  Function: Catalyzes the reduction of the glycolytic intermediate dihydroxyacetone phosphate (DHAP) to sn-glycerol 3-phosphate (G3P), the key precursor for phospholipid synthesis.
  Evidence for the pathway: by sequence model

Pathway: glycerophospholipid metabolism (membrane lipid metabolism) in Streptococcus equi subsp. zooepidemicus (strain MGCS10565).
